Pathway figure: Schematic illustration of engineered H
Paper: Engineering Haloferax mediterranei as an Efficient Platform for High Level Production of Lycopene. Zhen-Qiang Zuo, et al. Front Microbiol. 2018;9:2893. PMC6282799, F1

Caption: Schematic illustration of engineered H. mediterranei for lycopene production. (A) Enhancement of lycopene synthesis by enhancing lycopene biosynthetic pathway and blocking its flux to bacterioruberin and its competitive pathway for PHBV biosynthesis. Green arrows represent enhanced steps and red arrows and crosses represent blocked steps. (B) Flowchart of engineering H. mediterranei strain for increasing lycopene synthesis. Green terms represent gene insertion and red ones represent gene deletion. The blue terms show the plasmids used for constructing the mutants of H. mediterranei.
